Tretinoin
Gallus gallus, Comparative Toxicogenomics Database, MeSH D014212

Tretinoin results in increased expression of mRNA:
- HOXB8, SHH (PMID 16319892)
- HOXD11, HOXD9 (PMID 1673231)
- HOXD12, HOXD13 (PMID 1672266)
- COL10A1 (PMID 16598786)
- CYP7A1 (PMID 15629111)
- FGF4 (PMID 8805369)
- HOXB6 (PMID 9006080)

Tretinoin results in increased activity of protein:
- CASP3, CASP9 (PMID 16829022)
- MMP2, MMP9 (PMID 17332158)

Tretinoin results in decreased expression of protein:
- DES, MYH1E (PMID 34464682)
- FGF14 (PMID 11241832)

Tretinoin affects the expression of mRNA:
- EFNB2, EPHB2, EPHB3 (PMID 16251210)

Tretinoin results in decreased expression of mRNA:
- PTCH1, SHH (PMID 9224671)
- FGF8 (PMID 14527434)

Tretinoin results in increased expression of protein:
- ANP32B (PMID 11331971)

Interactions in context:
- Tretinoin inhibits the reaction [epibatidine binds to [CHRNA4 protein binds to CHRNB2 protein]] (PMID 17203487)
- MIR196A-1 protein inhibits the reaction [Tretinoin results in increased expression of HOXB8 mRNA] (PMID 16319892)
- MIR196A-1 protein inhibits the reaction [Tretinoin results in increased expression of SHH mRNA] (PMID 16319892)
- Tretinoin inhibits the reaction [Disulfiram results in decreased expression of SHH mRNA] (PMID 8805369)

Effects on cell and tissue processes:
- Tretinoin results in decreased positive regulation of angiogenesis, in Chick Embryo, Chorioallantoic Membrane (PMID 20643105)
- Tretinoin results in decreased positive regulation of vasculogenesis, in Chorioallantoic Membrane (PMID 20554536)
